Enzyme: beta-amyrin 16alpha-hydroxylase
EC 1.14.14.171
Class: Oxidoreductases > Acting on paired donors, with incorporation or reduction of molecular oxygen > With reduced flavin or flavoprotein as one donor, and incorporation of one atom of oxygen into the other donor
Systematic name: beta-amyrin,[reduced NADPH---hemoprotein reductase]:oxygen oxidoreductase (16alpha-hydroxylating)
Also called: CYP87D16

Reaction
beta-amyrin + [reduced NADPH---hemoprotein reductase] + O2 = 16alpha-hydroxy-beta-amyrin + [oxidized NADPH---hemoprotein reductase] + H2O

Reactions in KEGG
beta-Amyrin + [Reduced NADPH---hemoprotein reductase] + Oxygen <=> 16alpha-Hydroxy-beta-amyrin + [Oxidized NADPH---hemoprotein reductase] + H2O (R12367)

Substrates
beta-amyrin; [reduced NADPH---hemoprotein reductase]; O2

Products
16alpha-hydroxy-beta-amyrin; [oxidized NADPH---hemoprotein reductase]; H2O

Comment
A cytochrome P-450 (heme-thiolate) protein isolated from the plant Maesa lanceolata (false assegai). Involved in the biosynthesis of maesasaponins. It also acts on some derivatives of beta-amyrin such as erythrodiol or oleanolic acid.

Orthologs
beta-amyrin 16alpha-hydroxylase (CYP87D16, K20622)

History
EC 1.14.14.171 created 2019

References
Moses T et al. Combinatorial biosynthesis of sapogenins and saponins in Saccharomyces cerevisiae using a C-16alpha hydroxylase from Bupleurum falcatum. Proc Natl Acad Sci U S A 111:1634-9 (2014) PMID:24434554
Moses T et al. Unraveling the triterpenoid saponin biosynthesis of the African shrub Maesa lanceolata. Mol Plant 8:122-35 (2015) PMID:25578277
